Reaction: H(+) (MNXM1) [side 1] + ADP (MNXM40333) [side 1] + 4,5-methylenedioxy-6-hydroxyaurone (MNXM46060) [side 2] + phosphate (MNXM9) [side 1] = ATP (MNXM3) [side 1] + 4,5-methylenedioxy-6-hydroxyaurone (MNXM46060) [side 1] + H2O (WATER) [side 1]
Mass and charge balanced. Transport between compartments.
Compounds:
- H(+) (MNXM1; mnx:PROTON), H, charge 1, SMILES [H+]
- ADP (MNXM40333; chebi:456216), C10H12N5O10P2, charge -3, SMILES NC1=NC=NC2=C1N=CN2[C@@H]1O[C@H](COP(=O)([O-])OP(=O)([O-])[O-])[C@@H](O)[C@H]1O
- 4,5-methylenedioxy-6-hydroxyaurone (MNXM46060; chebi:1749), C16H10O5, charge 0, SMILES O=C1C2=C3OCOC3=C(O)C=C2O/C1=C\C1=CC=CC=C1
- phosphate (MNXM9; chebi:43474), HO4P, charge -2, SMILES [H]OP(=O)([O-])[O-]
- ATP (MNXM3; chebi:30616), C10H12N5O13P3, charge -4, SMILES NC1=NC=NC2=C1N=CN2[C@@H]1O[C@H](COP(=O)([O-])OP(=O)([O-])OP(=O)([O-])[O-])[C@@H](O)[C@H]1O
- H2O (WATER; mnx:WATER), H2O, charge 0, SMILES [H]O[H]

The same reaction in each source database:
- ModelSEED: H2O [inside] + ATP [inside] + 4,5-Methylenedioxy-6-hydroxyaurone [inside] = ADP [inside] + Phosphate [inside] + H+ [inside] + 4,5-Methylenedioxy-6-hydroxyaurone [outside]

Names: xenobiotic-transporting ATPase; 3.6.3.44-RXN.ce.metaexp.CPD-7034_CPD-7034; ATP phosphohydrolase (steroid-exporting); ATP phosphohydrolase (xenobiotic-exporting); MDR protein; P-glycoprotein; PDR protein; multidrug-resistance protein; pleiotropic-drug-resistance protein; steroid-transporting ATPase
EC numbers: 3.6.3.44 (Transferred entry: 7.6.2.2)
Source identifiers: ModelSEED rxn18854
MetaNetX MNXR175156
